Pathway figure: Terpenoids biosynthesis pathway (A), and pathway engineering strategies (B,C)
Paper: Microbial Platform for Terpenoid Production: Escherichia coli and Yeast. Chonglong Wang, et al. Front Microbiol. 2018;9:2460. PMC6194902, FIGURE 1
Possible Homo sapiens genes, matched automatically to the figure's text: C5, C6, KLHL27, C2, C3, TF

Caption: Overview of terpenoids biosynthesis pathway (A), and pathway engineering strategies (B,C). Terpenoids biosynthesis is comprised of carbon assimilation, isoprene unit synthesis, terpenoids backbone synthesis, and terpenoids decoration. C6 or C5 sugar enters the central pathway of glycolysis. MEP and MVA pathways use central metabolites to initiate synthesis of IPP and DMAPP, the building blocks of terpenoids. Terpenoid synthesis pathways could be assembled and engineered in a tractable host (e.g., E. coli or yeasts) to create cell factories for their mass production. Two fashions of static and dynamic engineering have been used to optimize the synthesis pathways and coordinate them with host metabolic network. Static engineering approach generally constructs a matrix of genes, promoters, and regulatory elements (e.g., UTRs) to screen the best orchestra, while dynamic engineering approach relies on biosensors (metabolite response or transcription factor-based) to dynamically control the synthesis pathway. The red dots present the key intermediates of terpenoid biosynthesis, and the yellow and cyan dots present primary terpenenoids and decorated terpenoids, respectively (A,B). TF presents transcription factor (C).
